Regulon: SahR regulon
Organism: Desulfovibrio vulgaris Hildenborough
Source: RegPrecise 3
Regulator type: Transcription factor
Regulation mode: repressor
Size: 6 genes in 4 operons
Method: comparative genomics reconstruction; positions are relative to the first gene's start codon
Biological process: Methionine metabolism
Effector: S-adenosylhomocysteine
Regulator family: ArsR
Regulator locus tag: DVU0606
Regulog: SahR - Desulfovibrionales

Regulated operons:
- metE. Site: ATATCAGTATTTCCTGATGT at -341 (score 5.3). Genes: metE (DVU3371): 5-methyltetrahydropteroyltriglutamate--homocysteine methyltransferase (EC 2.1.1.14).
- metF. Site: ATATCAATCTATCTTGATAT at -87 (score 6.4). Genes: metF (DVU0997): 5,10-methylenetetrahydrofolate reductase (EC 1.5.1.20).
- panC-metK. Site: ATATGTGGATAGGTTGATAT at -18 (score 5.8). Genes: panC (DVU2448): Pantoate--beta-alanine ligase (EC 6.3.2.1); metK (DVU2449): S-adenosylmethionine synthetase (EC 2.5.1.6).
- sahR-ahcY. Site: ACATCAAGTTTTCTTGATTT at -52 (score 5.9). Genes: sahR (DVU0606): Predicted regulator of methionine metabolism, ArsR family; ahcY (DVU0607): Adenosylhomocysteinase (EC 3.3.1.1).
